Caption: The mechanism of CNS as a core driver of organ damage in sepsis. Sepsis can worsen central nervous system (CNS) injury, which in turn exacerbates peripheral inflammation and organ damage. CNS injury may overactivated the sympathetic nervous system by disrupting autonomic nerve function, leading to excessive catecholamine release and impairing the vagal anti-cholinergic pathway, thus worsening peripheral inflammation. It also disrupts the neuroimmune regulatory network, hyperactivates the hypothalamic-pituitary-adrenal (HPA) axis, causes neurotransmitter transmission disorders, and promotes immune cell migration, further impacting peripheral immunity. Additionally, CNS injury can enhance peripheral inflammation by regulating central trained immunity and causing immune homeostasis imbalance. It may aggravate inflammation through the extravasation of brain-derived inflammatory factors and their transport via exosomes. Long-term CNS injury can lead to neurological sequelae and further intensify peripheral organ damage
Paper: The core role of central nervous system in sepsis-related organ damage. Fajuan Tang, et al. Front Immunol. 2025 Nov 21;16(NA). PMC12678122, F3
Pathway figure: Mechanism of CNS as a core driver of organ damage in sepsis
